PBXIP1 (pre-B-cell leukemia homeobox interacting protein 1)
Signalling relations curated in SPIKE. Organism: Homo sapiens.

Interacts with: WASHC3 (Y2H) [PMID 16189514]; GRB2 (Y2H) [PMID 18624398]; UBQLN4 (IP) [PMID 16713569]; TSNAX (IP) [PMID 16189514, 16713569]; PBX1 [PMID 10825160]; DPPA2 (IP) [PMID 16189514, 16713569]; CCDC85B (Y2H) [PMID 16189514]